Left side:
- (S)-demethyl-4-deoxygadusol [(S)-demethyl-4-deoxygadusol(1−)]: CHEBI:131711; formula C7H9O5, charge -1; SMILES O=C1C[C@](O)(CO)CC([O-])=C1O
Right side:
- (R)-demethyl-4-deoxygadusol [(R)-demethyl-4-deoxygadusol(1−)]: CHEBI:132139; formula C7H9O5, charge -1; SMILES O=C1C[C@@](O)(CO)CC([O-])=C1O
Reaction SMILES (left to right): O=C1C[C@](O)(CO)CC([O-])=C1O>>O=C1C[C@@](O)(CO)CC([O-])=C1O
Status: approved, chemically balanced.

Literature: PMID:25965179

These participants make up RHEA:50220: (S)-demethyl-4-deoxygadusol = (R)-demethyl-4-deoxygadusol
Cross-references: MetaCyc RXN-17895
Comment: This reaction can occur spontaneously, no enzyme is required.
